Ligand: Fumaric acid
Organism: Homo sapiens

Receptors in cell-cell communication lists:
1. AXL (Tyrosine-protein kinase receptor UFO): listed by MetaLinksDB; metabolite binding; score 428
2. CSF1R (Macrophage colony-stimulating factor 1 receptor): listed by MetaLinksDB; metabolite binding; score 428
3. EPHA1 (Ephrin type-A receptor 1): listed by MetaLinksDB; metabolite binding; score 428
4. EPHA10 (Ephrin type-A receptor 10): listed by MetaLinksDB; metabolite binding; score 428
5. EPHA2 (Ephrin type-A receptor 2): listed by MetaLinksDB; metabolite binding; score 428
6. EPHA3 (Ephrin type-A receptor 3): listed by MetaLinksDB; metabolite binding; score 428
7. EPHA4 (Ephrin type-A receptor 4): listed by MetaLinksDB; metabolite binding; score 428
8. EPHA5 (Ephrin type-A receptor 5): listed by MetaLinksDB; metabolite binding; score 428
9. EPHA7 (Ephrin type-A receptor 7): listed by MetaLinksDB; metabolite binding; score 428
10. EPHA8 (Ephrin type-A receptor 8): listed by MetaLinksDB; metabolite binding; score 428
11. EPHB1 (Ephrin type-B receptor 1): listed by MetaLinksDB; metabolite binding; score 428
12. EPHB2 (Ephrin type-B receptor 2): listed by MetaLinksDB; metabolite binding; score 428
13. EPHB3 (Ephrin type-B receptor 3): listed by MetaLinksDB; metabolite binding; score 428
14. EPHB4 (Ephrin type-B receptor 4): listed by MetaLinksDB; metabolite binding; score 428
15. FGFR2 (Fibroblast growth factor receptor 2): listed by MetaLinksDB; metabolite binding; score 428
16. FGFR3 (Fibroblast growth factor receptor 3): listed by MetaLinksDB; metabolite binding; score 428
17. FGFR4 (Fibroblast growth factor receptor 4): listed by MetaLinksDB; metabolite binding; score 428
18. FLT1 (Vascular endothelial growth factor receptor 1): listed by MetaLinksDB; metabolite binding; score 475
19. FLT3 (Receptor-type tyrosine-protein kinase FLT3): listed by MetaLinksDB; metabolite binding; score 428
20. FLT4 (Vascular endothelial growth factor receptor 3): listed by MetaLinksDB; metabolite binding; score 475
21. INSR (Insulin receptor): listed by MetaLinksDB; metabolite binding; score 428
22. INSRR (Insulin receptor-related protein): listed by MetaLinksDB; metabolite binding; score 428
23. KDR (Vascular endothelial growth factor receptor 2): listed by MetaLinksDB; metabolite binding; score 475
24. KIT (Mast/stem cell growth factor receptor Kit): listed by MetaLinksDB; metabolite binding; score 503
25. MERTK (Tyrosine-protein kinase Mer): listed by MetaLinksDB; metabolite binding; score 428
26. MET (Hepatocyte growth factor receptor): listed by MetaLinksDB; metabolite binding; score 512
27. MUSK (Muscle, skeletal receptor tyrosine-protein kinase): listed by MetaLinksDB; metabolite binding; score 428
28. PDGFRA (Platelet-derived growth factor receptor alpha): listed by MetaLinksDB; metabolite binding; score 508
29. PDGFRB (Platelet-derived growth factor receptor beta): listed by MetaLinksDB; metabolite binding; score 493
30. PTK7 (Inactive tyrosine-protein kinase 7): listed by MetaLinksDB; metabolite binding; score 428
31. RET (Proto-oncogene tyrosine-protein kinase receptor Ret): listed by MetaLinksDB; metabolite binding; score 428
32. ROR1 (Inactive tyrosine-protein kinase transmembrane receptor ROR1): listed by MetaLinksDB; metabolite binding; score 428
33. SLC13A5 (Na(+)/citrate cotransporter): listed by MEBOCOST; metabolite transporter; PMID 31882442
34. STYK1 (Tyrosine-protein kinase STYK1): listed by MetaLinksDB; metabolite binding; score 428
35. TEK (Angiopoietin-1 receptor): listed by MetaLinksDB; metabolite binding; score 428
36. TIE1 (Tyrosine-protein kinase receptor Tie-1): listed by MetaLinksDB; metabolite binding; score 428
37. TYRO3 (Tyrosine-protein kinase receptor TYRO3): listed by MetaLinksDB; metabolite binding; score 428